Organism: Homo sapiens

Regulation collected from pathway and interaction resources:
HIF1A (Hypoxia-inducible factor 1-alpha) induces transcription of [this gene product] [ExTRI, NTNU.Curated; PMID 22475487, 24344197]
SRF (Serum response factor) induces transcription of [this gene product] [ExTRI, NTNU.Curated; PMID 19193899, 20694003]
EGR1 (Early growth response protein 1) induces transcription of [this gene product] [ARACNe-GTEx, ExTRI, NTNU.Curated, PAZAR, DoRothEA confidence D; PMID 16287845]
EGR3 (Early growth response protein 3) induces transcription of [this gene product] [ExTRI, NTNU.Curated; PMID 16287845]
FOXO3 (Forkhead box protein O3) induces transcription of [this gene product] [ExTRI, NTNU.Curated; PMID 23382383]
hsa-miR-185 targets the mRNA of [this gene product] [miRTarBase; PMID 24763054]
Binding partners, no direction known: CASP8 [KEGG]; CREB3 [KEGG]; DLGAP1 [ELM, HINT; PMID 33732907]; KRT15 [HPRD, SPIKE; PMID 16189514]

Intercellular roles and location: ecm, intracellular, intracellular intercellular related

Target: ARC
Identifier: Q7LC44
Protein name: Activity-regulated cytoskeleton-associated protein